A compound

[Properties]
* Formula: C10H10O2
* Exact mass: 162.0681
* Mol weight: 162.1852

[Reactions]
* (1R,2S)-Naphthalene 1,2-oxide + H2O <=> this compound (R07013, EC 3.3.2.9)
* (1S,2R)-Naphthalene 1,2-oxide + H2O <=> this compound (R07014, EC 3.3.2.9)
* this compound + NADP+ <=> Naphthalene-1,2-diol + NADPH + H+ (R07015, EC 1.3.1.20)
* this compound + NADPH + Oxygen + H+ <=> 1,2-Dihydroxy-3,4-epoxy-1,2,3,4-tetrahydronaphthalene + NADP+ + H2O (R07016)

[Pathways]
* Metabolism of xenobiotics by cytochrome P450 (map00980)

The compound described above: 1,2-Dihydronaphthalene-1,2-diol
KEGG compound C06205

[Cross-references]
* PubChem: 8455
* ChEBI: 28516
* NIKKAJI: J81.355I
